Target: MAPKAPK3
Organism: Homo sapiens
Identifier: Q16644
Protein name: MAP kinase-activated protein kinase 3

Regulation collected from pathway and interaction resources:
1. MAPK14 (Mitogen-activated protein kinase 14) activates MAPKAPK3 [ACSN, Cui2007, HINT, HPRD, InnateDB, IntAct, KEGG, Lit-BM-17, Macrophage, SIGNOR, SPIKE, SignaLink3, Wang; PMID 11274345, 12738796, 15187187, 18039929, 11157753, 15331440, 25852190, 26496610, 32707033, 33961781, 35271311, 10581204, 8626550, 25241761, 31515488, 23455922, 23602568, 26186194, 17906627, 16189514, 21071413, 23331499, 9922370]
2. MAPK11 (Mitogen-activated protein kinase 11) activates MAPKAPK3 [ACSN, Cui2007, HINT, IntAct, Lit-BM-17, Wang; PMID 11274345, 12738796, 15187187, 18039929, 32707033, 33961781, 35271311, 21988832, 23602568, 26186194]
3. MAPK13 (Mitogen-activated protein kinase 13) activates MAPKAPK3 [ACSN, HPRD, SPIKE, Wang; PMID 11274345, 12738796, 15187187, 18039929, 9207191, 16189514]
4. MAPK12 (Mitogen-activated protein kinase 12) activates MAPKAPK3 [ACSN, Wang; PMID 11274345, 12738796, 15187187, 18039929]
5. EEF2K (Eukaryotic elongation factor 2 kinase) acts on MAPKAPK3 [HPRD, PhosphoPoint, SIGNOR; PMID 12171600]
6. HSPB2 (Heat shock protein beta-2) acts on MAPKAPK3 [PhosphoSite; PMID 8774846]
7. Signalling regulators without a cited paper, each activates MAPKAPK3: IL1A, MAPK1, STK17A, TNF [Wang]
8. CREB5 (Cyclic AMP-responsive element-binding protein 5) induces transcription of MAPKAPK3 [SIGNOR, TRRUST, DoRothEA confidence D; PMID 21132541]
9. GATA2 (Endothelial transcription factor GATA-2) induces transcription of MAPKAPK3 [ORegAnno, DoRothEA confidence D; PMID 22951020]
10. Phosphorylation at Ser78 by HSPB2 [KEA; PMID 8774846]

Intercellular roles and location: intracellular, receptor
SignaLink pathways: Receptor tyrosine kinase